Candidate Homo sapiens genes, from OCR of the figure and alias matching: HJV, STEAP3, FTMT, TF, TFR2, HFE
Candidate Mus musculus genes, from OCR of the figure and alias matching: Hjv, Steap3, Ftmt, Tfr2, Hfe

Caption: Illustration of the processes of iron uptake, storage, and efflux in the retinal pigment epithelium (RPE) cells. Two Fe3+atoms oxidized from Fe2+ by ferroxidase hephaestin (Heph) or ceruloplasmin (Cp) bind to the iron transport protein transferrin (Tf). Tf then binds to Tf receptor 1/2 (TfR1/2) in the basolateral membrane of RPE, modulated by HFE. In some conditions, retinal non-Tf bound iron import may be absorbed by Zip8 and/or Zip14 independent of the canonical Tf-TfR pathway without being oxidized. A ferrireductase, α-synuclein (α-syn) expressed in RPE cells can facilitate the uptake of Tf-bound iron but not non-Tf bound iron. Once inside cells, Fe3+ dissociates from the Tf-TfR complex in acidified endosomes followed by reduction of Fe3+ to Fe2+ catalyzed by ferrireductases, such as Steap3 and Dcytb, then transported across the endosomal membrane into the cytoplasm by the ferrous iron transporter DMT1. Fe2+ may then be stored into Ft in the cytoplasm or FtMt in the mitochondria, both of which are regulated by iron regulatory proteins (IRPs). Fe2+ is released from Ft through Ft degradation and is selectively recognized by the cytosolic and mitochondrial Fe2+ chaperones PCBPs1/2 and frataxin, respectively, then eventually utilized by diverse Fe2+-dependent proteins. The remaining Fe2+ enters the labile iron pool as the source of active-redox iron. Fe2+ that is not utilized or stored by the cell is exported by the transmembrane protein Fpn through post-translational regulation by hepcidin (Hepc). Fpn is also regulated by HFE, which is located at the basolateral membrane and by hemojuvelin (Hjv) and matriptase2, which are located at the apical membrane of the RPE through their regulatory effect towards Hepc. Fe2+ efflux is subsequently oxidized by ferroxidase Heph or Cp to facilitate the next cycle of iron uptake.
Paper: Iron Accumulation and Lipid Peroxidation in the Aging Retina: Implication of Ferroptosis in Age-Related Macular Degeneration. Tantai Zhao, et al. Aging Dis. 2021 Apr;12(2):529-551. PMC7990372, F2
Pathway figure: Illustration of the processes of iron uptake, storage, and efflux in the retinal pigment epithelium (RPE) cells
